# non-heme catalase KatN (katN, PA2185)

Organism: Pseudomonas aeruginosa PAO1
Location: Cytoplasmic
General function: response to stimulus

## Gene Ontology
Process: response to stimulus